EC 6.3.1.14: diphthine-ammonia ligase (BRENDA)
Reaction: ATP + diphthine-[translation elongation factor 2] + NH3 = AMP + diphosphate + diphthamide-[translation elongation factor 2]
Class: Ligases > Forming carbon-nitrogen bonds > Acid—ammonia (or amine) ligases (amide synthases)
Synonyms: Diphthamide synthase, Synthetase, diphthamide, YLR143w, DPH6, diphthamide synthetase
MetaCyc pathways: diphthamide biosynthesis I (archaea); diphthamide biosynthesis II (eukaryotes)

Protein in Saccharomyces cerevisiae: DPH6 (Q12429) (gene dph6) [Uthman 2013]; DPH6 (Q12429) [Lin 2014, Schaffrath 2014]
Natural substrates and products in Saccharomyces cerevisiae: ATP + diphthine-[translation elongation factor 2] + NH3 -> AMP + diphosphate + diphthamide-[translation elongation factor 2] [Uthman 2013, Lin 2014, Schaffrath 2014]
Substrates and products in Saccharomyces cerevisiae: ATP + diphthine-[peptide 686-VNILDVTLHADAIHR-700] + NH3 -> AMP + diphosphate + diphthamide-[peptide 686-VNILDVTLHADAIHR-700] (eEF2-derived peptide sequence) [Uthman 2013]; ATP + diphthine-[translation elongation factor 2] + NH3 -> AMP + diphosphate + diphthamide-[translation elongation factor 2] (modified histidine in eEF2 (His699) is located in the tryptic peptide 686-VNILDVTLHADAIHR-700) [Uthman 2013]; the repurified DELTAdph7 eEF-2 is a substrate for the amidation by Dph6 alone. In contrast, FLAG-tagged DELTAdph7 eEF-2 incubated without Dph7 does not form diphthamide [Lin 2014]
Cofactors in Saccharomyces cerevisiae: ATP [Uthman 2013, Lin 2014, Schaffrath 2014]
Metals and ions in Saccharomyces cerevisiae: Mg2+ (required) [Lin 2014, Schaffrath 2014]
Function in Saccharomyces cerevisiae: malfunction (failure to synthesize diphthamide affects the accuracy of protein synthesis, DPH6 and DPH7 deletions cause phenotypes typical of bona fide diphthamide mutants, diphthine accumulation in dph6 and dph7 mutants, overview) [Uthman 2013]; metabolism (the enzyme catalyzes the last pathway step, amidation of the intermediate diphthine to diphthamide biosynthesis) [Uthman 2013]; Dph7, i.e. YBR246w, apparently couples diphthine synthase to diphthine amidation. Dph6 and Dph7 are components required for the amidation step of the diphthamide pathway. In contrast to Dph6, Dph7 may be regulatory. DPH6 and DPH7 are novel sordarin effectors, a feature they share with the diphthamide synthesis genes DPH1-DPH5 [Uthman 2013]; physiological function (the enzyme, encoded by gene dph6, catalyzes the biosynthesis of diphthamide, which is a highly modified histidine residue in eukaryal translation elongation factor 2 that is the target for irreversible ADP-ribosylation by diphtheria toxin) [Uthman 2013]; metabolism (diphthamide is formed on eEF-2 only in the presence of both Dph6 and Dph7 enzymes. Enzyme DPH6 catalyzes the last step in the diphthamide synthesis pathway, the amidation of diphthine bound to translation elongation factor 2, while enzyme DPH7 is a methylesterase converting methylated diphthine to diphthine, so that Dph6 can convert it to diphthamide. Diphthamide synthesis pathway, overview) [Lin 2014]; malfunction (a dph6 deletion strain specifically accumulates the diphthine-modified form of EF2, and shows a failure to complete diphthine amidation resulting in loss of ADP ribosylation acceptor activity of EF2 in the presence of diphtheria toxin in vitro. The amidation defect partially protects against DT in vivo and correlates with resistance to EF2 inactivation and growth inhibition by sordarin, collectively traits typical of bona fide diphthamide synthesis mutants) [Schaffrath 2014]; metabolism (the amidation step of diphthamide biosynthesis in yeast requires DPH6, diphthamide synthesis pathway of budding yeast, overview) [Schaffrath 2014]; physiological function (Dph6 is an ATP-dependent diphthamide synthetase that catalyses the reaction using ammonium as a cofactor. Diphthamide is a highly conserved modification of archaeal and eukaryal translation elongation factor 2. Dph6 is the catalytically relevant amidase in the amidation step of diphthamide synthesis) [Schaffrath 2014]
Variants in Saccharomyces cerevisiae: construction of a dph6 gene knockout mutant strain [Lin 2014]
Cloning in Saccharomyces cerevisiae: gene DPH6, the gene is identified through mining the DPH1-DPH5 interaction network [Schaffrath 2014]
Names used in Saccharomyces cerevisiae: DPH6 [Uthman 2013, Lin 2014, Schaffrath 2014]; YLR143w [Uthman 2013, Lin 2014, Schaffrath 2014]; diphthamide synthetase [Lin 2014, Schaffrath 2014]

Protein in Cricetulus griseus: CHO-K1 [Moehring 1988, Moehring 1984]
Substrates and products in Cricetulus griseus: ATP + diphthine + ammonia -> ADP + phosphate + diphthamide [Moehring 1988, Moehring 1984]; CTP + diphthine + ammonia -> CDP + phosphate + diphthamide (11% of activity compared to ATP) [Moehring 1984]; GTP + diphthine + ammonia -> GDP + phosphate + diphthamide (14% of activity compared to ATP) [Moehring 1984]
Source tissue in Cricetulus griseus: ovary [Moehring 1988, Moehring 1984]
Temperature optimum in Cricetulus griseus: 30 °C (assay at) [Moehring 1984]
Purification in Cricetulus griseus: partial [Moehring 1988, Moehring 1984]

Protein in Cricetulus griseus CHO-K1: CHO-K1 [Moehring 1988, Moehring 1984]
Substrates and products in Cricetulus griseus CHO-K1: ATP + diphthine + ammonia -> ADP + phosphate + diphthamide [Moehring 1988, Moehring 1984]; CTP + diphthine + ammonia -> CDP + phosphate + diphthamide (11% of activity compared to ATP) [Moehring 1984]; GTP + diphthine + ammonia -> GDP + phosphate + diphthamide (14% of activity compared to ATP) [Moehring 1984]

Protein in Saccharomyces cerevisiae ATCC 204508 / S288c: DPH6 (Q12429) [Lin 2014, Schaffrath 2014]
Natural substrates and products in Saccharomyces cerevisiae ATCC 204508 / S288c: ATP + diphthine-[translation elongation factor 2] + NH3 -> AMP + diphosphate + diphthamide-[translation elongation factor 2] [Lin 2014, Schaffrath 2014]
Substrates and products in Saccharomyces cerevisiae ATCC 204508 / S288c: the repurified DELTAdph7 eEF-2 is a substrate for the amidation by Dph6 alone. In contrast, FLAG-tagged DELTAdph7 eEF-2 incubated without Dph7 does not form diphthamide [Lin 2014]

References:
[Moehring 1988] Moehring, J.M.; Moehring, T.J. The post-translational trimethylation of diphthamide studied in vitro (1988), J. Biol. Chem., 263, 3840-3844.
[Moehring 1984] Moehring, T.J.; Danley, D.E.; Moehring, J.M. In vitro biosynthesis of diphthamide, studied with mutant chinese hamster ovary cells resistant to diphtheria toxin (1984), Mol. Cell. Biol., 4, 642-650.
[Uthman 2013] Uthman, S.; Baer, C.; Scheidt, V.; Liu, S.; ten Have, S.; Giorgini, F.; Stark, M.J.; Schaffrath, R. The amidation step of diphthamide biosynthesis in yeast requires DPH6, a gene identified through mining the DPH1-DPH5 interaction network (2013), PLoS Genet., 9, e1003334.
[Lin 2014] Lin, Z.; Su, X.; Chen, W.; Ci, B.; Zhang, S.; Lin, H. Dph7 catalyzes a previously unknown demethylation step in diphthamide biosynthesis (2014), J. Am. Chem. Soc., 136, 6179-6182 .
[Schaffrath 2014] Schaffrath, R.; Stark, M.J. Decoding the biosynthesis and function of diphthamide, an enigmatic modification of translation elongation factor 2 (EF2) (2014), Microb. Cell, 1, 203-205 .